decreased, Fertility leads to Decrease, Population growth rate
Key event relationship 2292, AOP-Wiki
Upstream event: decreased, Fertility
Downstream event: Decrease, Population growth rate

Part of:
- Inhibition of 11β-Hydroxysteroid Dehydrogenase leading to decreased population trajectory (AOP 348)
- Inhibition of 11β-hydroxylase leading to decresed population trajectory (AOP 349)
- DBDPE-induced DNA strand breaks and LDH activity inhibition leading to population growth rate decline via energy metabolism disrupt and apoptosis (AOP 592)